PTGDR2: innate immunity interactions
Curated in InnateDB. Organism: Homo sapiens.

PTGDR interacts with PTGDR2 (physical association). coimmunoprecipitation, epithelial cell, embryonic kidney cell line, PMID 22442685